# ALOX5, arachidonate 5-lipoxygenase (Homo sapiens)

Lipid-related gene in the LIPID MAPS Proteome Database (LMP000962). Gene ID 240. UniProt P09917.

Synonyms: 5-LO; 5-LOX; 5LPG; LOG5
Alternate names: arachidonate 5-lipoxygenase; LOX-5; leukotriene A4 synthase; arachidonic acid 5-lipoxygenase; arachidonic 5-lipoxygenase alpha-10 isoform; arachidonic 5-lipoxygenase delta-13 isoform; arachidonic 5-lipoxygenase delta-p10 isoform; arachidonic 5-lipoxygenase delta-10-13 isoform
Map Location: 10q11.2
EC Number: 1.13.11.34
Summary: This gene encodes a member of the lipoxygenase gene family and plays a dual role in the synthesis of leukotrienes from arachidonic acid. The encoded protein, which is expressed specifically in bone marrow-derived cells, catalyzes the conversion of arachidonic acid to 5(S)-hydroperoxy-6-trans-8,11,14-cis-eicosatetraenoic acid, and further to the allylic epoxide 5(S)-trans-7,9-trans-11,14-cis-eicosatetrenoic acid (leukotriene A4). Leukotrienes are important mediators of a number of inflammatory and allergic conditions. Mutations in the promoter region of this gene lead to a diminished response to antileukotriene drugs used in the treatment of asthma and may also be associated with atherosclerosis and several cancers. Alternatively spliced transcript variants encoding different isoforms have been found for this gene. [provided by RefSeq, Jan 2012]
Catalytic Activity: Arachidonate + O(2) = leukotriene A(4) + H(2)O.
Cofactor: Name=Ca(2+); Xref=ChEBI
Cofactor: Name=Fe cation; Xref=ChEBI
Function: Catalyzes the first step in leukotriene biosynthesis, and thereby plays a role in inflammatory processes.
Pathway: Lipid metabolism; leukotriene A4 biosynthesis.
Ptm: Serine phosphorylation by MAPKAPK2 is stimulated by arachidonic acid. Phosphorylation on Ser-523 by PKA has an inhibitory effect. Phosphorylation on Ser-272 prevents export from the nucleus. {ECO
Similarity: Belongs to the lipoxygenase family.
Similarity: Contains 1 PLAT domain. {ECO
Similarity: Contains 1 lipoxygenase domain. {ECO
Subcellular Location: Cytoplasm. Nucleus matrix. Nucleus membrane; Peripheral membrane protein. Note=Shuttles between cytoplasm and nucleus. Found exclusively in the nucleus, when phosphorylated on Ser-272. Calcium binding promotes translocation from the cytosol and the nuclear matrix to the nuclear envelope and membrane association.
Subunit: Interacts with ALOX5AP and LTC4S. Interacts with COTL1, the interaction is required for stability and efficient catalytic activity. {ECO
KEGG pathways: Ovarian steroidogenesis; Serotonergic synapse; Toxoplasmosis
GO function: arachidonate 5-lipoxygenase activity (IDA); iron ion binding (IDA)
GO process: arachidonic acid metabolic process (TAS); leukotriene biosynthetic process (IDA); leukotriene metabolic process (TAS); leukotriene production involved in inflammatory response (IEA); lipoxin metabolic process (TAS); lipoxygenase pathway (TAS); small molecule metabolic process (TAS)
GO component: cytosol (IDA); extracellular space (IDA); nuclear envelope (IDA); nuclear envelope lumen (IDA); nuclear matrix (IDA); nuclear membrane (IDA)
Domains: Lipase/lipooxygenase, PLAT/LH2; Lipoxygenase; Lipoxygenase, C-terminal; Lipoxygenase, conserved site; Lipoxygenase, iron binding site; Lipoxygenase, mammalian; PLAT/LH2 domain